# GATA1 (GATA binding protein 1 (globin transcription factor 1))

Organism: Gallus gallus
Source: PhosphoSitePlus regulatory sites

Modified sites with a known effect (3):
- K214 acetylation: GIQTRNRkVSSKGKK | function: molecular association, regulation; protein conformation | process: cell differentiation, induced; transcription, induced | other binding: DNA (induced) | PMID 9859997
- K218 acetylation: RNRKVSSkGKKRRPP | function: molecular association, regulation; protein conformation | process: cell differentiation, induced; transcription, induced | other binding: DNA (induced) | PMID 9859997
- K220 acetylation: RKVSSKGkKRRPPGG | function: molecular association, regulation; protein conformation | process: cell differentiation, induced; transcription, induced | other binding: DNA (induced) | PMID 9859997

Protein type: DNA-binding; Transcription factor
UniProt: P17678
